Organism: Mus musculus

Receptors in cell-cell communication lists:
- Itgav (Integrin alpha-V): listed by Cain 2020, ConnectomeDB2025, LIANA mouse consensus, OmniPath ligrecextra, Skelly 2018; inferred from the human pair; PMID 9813179
- Itgb3 (Integrin beta-3): listed by ConnectomeDB2025; inferred from the human pair; PMID 9813179

Ligand: Azgp1
Protein name: Zinc-alpha-2-glycoprotein